# Enoylpimeloyl-[acp] methyl ester
KEGG compound C20378
Also called: Enoylpimeloyl-[acyl-carrier protein] methyl ester

Properties
Formula: C8H11O3SR

Reactions
3-Hydroxypimeloyl-[acp] methyl ester <=> Enoylpimeloyl-[acp] methyl ester + H2O (R10121, EC 4.2.1.59)
Enoylpimeloyl-[acp] methyl ester + NADPH + H+ <=> Pimeloyl-[acyl-carrier protein] methyl ester + NADP+ (R10122, EC 1.3.1.10)

Pathways
Biotin metabolism (map00780)
Metabolic pathways (map01100)
Biosynthesis of cofactors (map01240)

Modules
Pimeloyl-ACP biosynthesis, BioC-BioH pathway, malonyl-ACP => pimeloyl-ACP (M00572)

Cross-references
PubChem: 163312116
